# Ppp3ca (protein phosphatase 3 catalytic subunit alpha)

Organism: Rattus norvegicus
Source: PhosphoSitePlus regulatory sites

Modified sites with a known effect (1):
- S411 phosphorylation: GKMARVFsVLREESE | function: intracellular localization; phosphorylation | process: apoptosis, induced; signaling pathway regulation | note: inhibits phosphorylation and nuclear translocation of NFAT, regulates Calcineurin-NFAT signaling pathway | PMID 19608982

Protein type: EC 3.1.3.16; PHOSPHATASE; Protein phosphatase, Ser/Thr (non-receptor)
UniProt: P63329
